EC 3.4.21.34, plasma kallikrein (SABIO-RK enzyme)
Other names: kallikrein II; kininogenase; serum kallikrein; kininogenin; kallikrein I; kallikrein; callicrein; glumorin; padreatin; padutin; kallidinogenase; bradykininogenase; panceatic kallikrein; onokrein P; dilminal D; depot-Padutin; urokallikrein; urinary kallikrein
Class: Hydrolases > Acting on peptide bonds (peptide hydrolases) > Serine endopeptidases

Reactions measured:
- H2O + Benzyloxycarbonyl-phenylalanine-arginine 4-methylcoumarin-7-ylamide <-> Benzyloxycarbonyl-Phe-Arg + 7-Amino-4-methylcoumarin